RHEA:50240: hyaluronate lyase

Enzyme classification: EC 4.2.2.1, hyaluronate lyase
Equation: [hyaluronan](n) = n 3-(4-deoxy-beta-D-gluc-4-enuronosyl)-N-acetyl-D-glucosamine + H2O
Left side:
- [hyaluronan](n): POLYMER:12583; formula H2O(C14H20NO11)n, charge (0)(-1)n; polymer of CHEBI:132153
Right side:
- n x 3-(4-deoxy-beta-D-gluc-4-enuronosyl)-N-acetyl-D-glucosamine [β-D-4-deoxy-Δ4-GlcpA-(1→3)-D-GlcpNAc(1−)]: CHEBI:132151; formula C14H20NO11, charge -1; SMILES CC(=O)N[C@H]1C(O)O[C@H](CO)[C@@H](O)[C@@H]1O[C@@H]1OC(C(=O)[O-])=C[C@H](O)[C@H]1O
- H2O [water]: CHEBI:15377; formula H2O, charge 0; SMILES O
Status: approved, chemically balanced.
Gene Ontology function: GO:0030340 hyaluronate lyase activity
Cross-references: MetaCyc HYALURONATE-LYASE-RXN; KEGG R02465; KEGG R06242

Enzymes curated in Swiss-Prot (9 proteins, 8 organisms):
- Cutibacterium acnes (Propionibacterium acnes): hylA, Hyaluronate lyase HylA (A0A2B7ICX0; experimental; PMID:38052825); hylB, Hyaluronate lyase HylB (P0CZ00; experimental; PMID:38052825)
- Enterococcus faecalis (strain ATCC 700802 / V583): hylB, Hyaluronate lyase HylB (Q837L8; experimental; PMID:38842305)
- Stenotrophomonas maltophilia (strain K279a): Smlt1473, Polysaccharide lyase (B2FHL8; experimental; PMID:24257754)
- Streptococcus agalactiae serotype III (strain NEM316): hylB, Hyaluronate lyase (Q53591; experimental; PMID:7982914)
- Streptococcus pneumoniae serotype 4 (strain ATCC BAA-334 / TIGR4): SP_0314, Hyaluronate lyase (Q54873; experimental; PMID:10716923, PMID:8112843)
- Thermasporomyces composti: tchly8B, Hyaluronate lyase (A0A3D9VCI6; experimental; PMID:33561520)
- Cutibacterium acnes (strain DSM 16379 / KPA171202) (Propionibacterium acnes): hylB, Hyaluronate lyase HylB (P0CZ01; by similarity)
- Staphylococcus aureus (strain NCTC 8325 / PS 47): hysA, Hyaluronate lyase (Q59801; by similarity)

Literature: PMID:5642600, PMID:14943668, PMID:13762462
